Target: Monocarboxylate transporter 1
Class: transporter
Family: SLC16 family of monocarboxylate transporters
Genes: human SLC16A1; mouse Slc16a1; rat Slc16a1

Ligands:
AZD3965 (inhibitor, inhibition; pKi 8.5; human; PMID 29050199)
BAY-8002 (inhibitor; pIC50 9.0; human; PMID 30115664)
BAY-8002 (inhibitor; pKi 8.3; human; PMID 30115664)
compound 30 [PMID: 16455256] (inhibitor, inhibition; pKi 8.3; human; Compound 30 is a channel blocker.; PMID 16455256)